hsa-let-7a-5p
Mus musculus, miRTarBase

Content: experimentally tested microRNA to target interactions; genes are those of the organism named

Weak evidence from HITS-CLIP聽, PMID 24038734 (2):
Ankrd69 Thbs1
